hsa-miR-124-5p
Homo sapiens, DIANA-TarBase

Experimentally supported targets (70):
- HNRNPF (heterogeneous nuclear ribonucleoprotein F)
- GGCT (gamma-glutamylcyclotransferase)
- ADAM10 (ADAM metallopeptidase domain 10)
- DLG1 (discs large MAGUK scaffold protein 1)
- WDR1 (WD repeat domain 1)
- SYT4 (synaptotagmin 4)
- MCFD2 (multiple coagulation factor deficiency 2, ER cargo receptor complex subunit)
- DHX36 (DEAH-box helicase 36)
- RBM17 (RNA binding motif protein 17)
- TUBB4B (tubulin beta 4B class IVb)
- TNFAIP3 (TNF alpha induced protein 3)
- IER3 (immediate early response 3)
- NUP50 (nucleoporin 50)
- DDX3Y (DEAD-box helicase 3 Y-linked)
- RPL4 (ribosomal protein L4)
- LPAR1 (lysophosphatidic acid receptor 1)
- CLK1 (CDC like kinase 1)
- GNAS (GNAS complex locus)
- ASXL1 (ASXL transcriptional regulator 1)
- UBE2D4 (ubiquitin conjugating enzyme E2 D4)
- HTT (huntingtin)
- TTC3 (tetratricopeptide repeat domain 3)
- CREB3L2 (cAMP responsive element binding protein 3 like 2)
- HSP90B1 (heat shock protein 90 beta family member 1)
- COL3A1 (collagen type III alpha 1 chain)
- HNRNPU (heterogeneous nuclear ribonucleoprotein U)
- GTF3C4 (general transcription factor IIIC subunit 4)
- SH3YL1 (SH3 and SYLF domain containing 1)
- ALG3 (ALG3 alpha-1,3- mannosyltransferase)
- WNT5A (Wnt family member 5A)
- P4HB (prolyl 4-hydroxylase subunit beta)
- SYNE1 (spectrin repeat containing nuclear envelope protein 1)
- GARS1 (glycyl-tRNA synthetase 1)
- WDR3 (WD repeat domain 3)
- XPNPEP1 (X-prolyl aminopeptidase 1)
- PKP4 (plakophilin 4)
- ZNF121 (zinc finger protein 121)
- KDM2A (lysine demethylase 2A)
- COPS6 (COP9 signalosome subunit 6)
- VCL (vinculin)
- THAP3 (THAP domain containing 3)
- ERAP1 (endoplasmic reticulum aminopeptidase 1)
- ZCCHC3 (zinc finger CCHC-type containing 3)
- MFHAS1 (multifunctional ROCO family signaling regulator 1)
- AKIRIN1 (akirin 1)
- TUBB2A (tubulin beta 2A class IIa)
- YTHDF2 (YTH N6-methyladenosine RNA binding protein F2)
- PLRG1 (pleiotropic regulator 1)
- TUBB3 (tubulin beta 3 class III)
- SF3B1 (splicing factor 3b subunit 1)
- MAGI1 (membrane associated guanylate kinase, WW and PDZ domain containing 1)
- ATXN2 (ataxin 2)
- MBD4 (methyl-CpG binding domain 4, DNA glycosylase)
- CTNNB1 (catenin beta 1)
- COPB2 (coat protein complex I subunit beta 2)
- CECR2 (CECR2 histone acetyl-lysine reader)
- NBEA (neurobeachin)
- NECTIN1 (nectin cell adhesion molecule 1)
- NFKB1 (nuclear factor kappa B subunit 1)
- FGD4 (FYVE, RhoGEF and PH domain containing 4)
- ZEB1 (zinc finger E-box binding homeobox 1)
- ADGRD1 (adhesion G protein-coupled receptor D1)
- PAPSS2 (3'-phosphoadenosine 5'-phosphosulfate synthase 2)
- TSPAN14 (tetraspanin 14)
- TASOR2 (transcription activation suppressor family member 2)
- ACADSB (acyl-CoA dehydrogenase short/branched chain)
- COL5A1 (collagen type V alpha 1 chain)
- DDX17 (DEAD-box helicase 17)
- PDK4 (pyruvate dehydrogenase kinase 4)
- UBE2C (ubiquitin conjugating enzyme E2 C)
